Organism: Gloeothece citriformis (strain PCC 7424) (Cyanothece sp. (strain PCC 7424))

Member: Anhydro-N-acetylmuramic acid kinase, gene anmK (PCC7424_1008), UniProt B7KIQ6, EC 2.7.1.170
  1,6-anhydro-N-acetyl-beta-muramate + ATP + H2O = N-acetyl-D-muramate 6-phosphate + ADP + H(+) [RHEA:24952]
  Evidence for the pathway: by sequence model

Pathway: peptidoglycan recycling (cell wall biogenesis) in Gloeothece citriformis (strain PCC 7424) (Cyanothece sp. (strain PCC 7424)).
